Pathway: L-methionine biosynthesis via de novo pathway
Organism: Bacillus cereus (strain ATCC 10987 / NRS 248)

Class: Amino-acid biosynthesis

Sub-pathway: L-methionine from L-homocysteine (MetE route)
Step 1 of 1: 5-methyltetrahydropteroyltriglutamate--homocysteine methyltransferase, gene metE (BCE_4053), UniProt Q731W2, EC 2.1.1.14
  5-methyltetrahydropteroyltri-L-glutamate + L-homocysteine = tetrahydropteroyltri-L-glutamate + L-methionine [RHEA:21196]
  Cofactors: Zn(2+)
  Function: Catalyzes the transfer of a methyl group from 5-methyltetrahydrofolate to homocysteine resulting in methionine formation.
  Evidence for the pathway: by sequence model

Sub-pathway: O-acetyl-L-homoserine from L-homoserine
Step 1 of 1: Homoserine O-acetyltransferase, gene metAA (BCE_5534), UniProt Q72X44, EC 2.3.1.31
  L-homoserine + acetyl-CoA = O-acetyl-L-homoserine + CoA [RHEA:13701] PMID:18216013
  Location: Cytoplasm
  Evidence for the pathway: curator inference (PMID:18216013)
